ABC transporter superfamily, ABCA
Organism: Homo sapiens
Source: UniProt family, family

Members (11):
ABCA1, ABCA10, ABCA12, ABCA2, ABCA3, ABCA4, ABCA5, ABCA6, ABCA7, ABCA8, ABCA9